PET127 (SGD:S000005543)
Organism: Saccharomyces cerevisiae S288C
Type: Gene Ontology causal activity model

Annotated activities:
- PET127 acts in mitochondrial RNA 5'-end processing [mutant phenotype: PMID 18086665]
- PET127 has no recorded molecular function [no data found: GO_REF:0000015]
Other statements:
- PET127 (located in mitochondrial envelope) [direct assay: PMID 9111353]
- PET127 (located in mitochondrion) [high throughput direct assay: PMID 16823961]